Pyrimidine metabolism in Escherichia coli
Subsystem of Escherichia_coli_MG1655_HMOs (BioModels MODEL2405300001), a genome-scale metabolic model of Escherichia coli. It holds 68 reactions and 59 genes.
The model assigns no subsystems; reactions are grouped by the KEGG pathway of their KEGG reaction, so a group may be only a fragment of its pathway.

- 2',3'-Cyclic UMP + H2O -> 3 UMP + H+ in the periplasm. 2',3'-cyclic-nucleotide phosphodiesterase (UMP) (periplasm) (EC 3.1.4.16), encoded by NP_418634.1.
- 3 UMP + H2O -> Phosphate + Uridine in the periplasm. 3'-nucleotidase (UMP) (periplasm) (EC 3.1.3.6), encoded by NP_414917.2 or NP_418634.1.
- 2',3'-Cyclic CMP + H2O -> 3 CMP + H+ in the periplasm. 2',3'-cyclic-nucleotide phosphodiesterase (CMP) (periplasm) (EC 3.1.4.16), encoded by NP_418634.1.
- 3 CMP + H2O -> Cytidine + Phosphate in the periplasm. 3'-nucleotidase (CMP) (periplasm) (EC 3.1.3.6), encoded by NP_414917.2 or NP_417224.1 or NP_418634.1.
- 3-Aminoacrylate + H2O + H+ -> Malonate semialdehyde + Ammonium in the cytosol. 3-aminoacrylate hydrolase (EC 3.5.1.-), encoded by NP_415529.1.
- 2 ATP + L-Glutamine + H2O + Bicarbonate -> 2 ADP + Carbamoyl phosphate + L-Glutamate + 2 H+ + Phosphate in the cytosol. Carbamoyl-phosphate synthase (glutamine-hydrolysing) (EC 6.3.5.5), encoded by NP_414573.1 or NP_414574.1 or (NP_414573.1 and NP_414574.1).
- L-Aspartate + Carbamoyl phosphate -> N-Carbamoyl-L-aspartate + H+ + Phosphate in the cytosol. Aspartate carbamoyltransferase (EC 2.1.3.2), encoded by NP_418666.1 or (NP_418665.1 and NP_418666.1).
- (S)-Dihydroorotate + H2O <-> N-Carbamoyl-L-aspartate + H+ in the cytosol. Dihydroorotase (EC 3.5.2.3), encoded by NP_415580.1 or NP_418748.1.
- ATP + CMP <-> ADP + CDP in the cytosol. Cytidylate kinase (CMP) (EC 2.7.4.14, 2.7.4.25), encoded by NP_415430.1.
- CDP + H2O -> CMP + H+ + Phosphate in the cytosol. CDP phosphohydrolase (EC 3.6.1.5, 3.6.1.6), encoded by NP_418071.4.
- ATP + CDP <-> ADP + CTP in the cytosol. Nucleoside-diphosphate kinase (ATP:CDP) (EC 2.7.4.6), encoded by NP_415007.1 or NP_417013.1.
- CTP + H2O -> CDP + H+ + Phosphate in the cytosol. Nucleoside-triphosphatase (CTP) (EC 3.6.1.15, 3.6.1.5), encoded by NP_418585.4 or YP_009518822.1.
- CDP + Reduced thioredoxin -> DCDP + H2O + Oxidized thioredoxin in the cytosol. Ribonucleoside-diphosphate reductase (CDP) (EC 1.17.4.1), encoded by NP_415025.4 or NP_417160.1 or NP_417161.1 or (NP_416737.1 and NP_416738.1) or (NP_416737.1 and NP_416738.1 and NP_417077.1) or (NP_416737.1 and NP_416738.1 and NP_418228.2).
- ATP + DCMP <-> ADP + DCDP in the cytosol. Cytidylate kinase (dCMP) (EC 2.7.4.13, 2.7.4.14, 2.7.4.25), encoded by NP_415430.1.
- ATP + DCDP <-> ADP + DCTP in the cytosol. Nucleoside-diphosphate kinase (ATP:dCDP) (EC 2.7.4.6), encoded by NP_415007.1 or NP_417013.1.
- DCTP + H2O + H+ -> DUTP + Ammonium in the cytosol. DCTP deaminase (EC 3.5.4.13), encoded by NP_416569.1.
- DUTP + H2O -> DUMP + H+ + Diphosphate in the cytosol. DUTP diphosphatase (EC 3.6.1.-, 3.6.1.23, 3.6.1.9), encoded by NP_416754.1 or NP_418097.2.
- DUMP + H2O -> Deoxyuridine + Phosphate in the cytosol. 5'-nucleotidase (dUMP) (EC 3.1.3.5, 3.1.3.89), encoded by NP_416794.1 or NP_416862.2 or NP_417224.1 or NP_418791.1.
- ATP + Deoxyuridine -> ADP + DUMP + H+ in the cytosol. Deoxyuridine kinase (ATP:Deoxyuridine) (EC 2.7.1.145, 2.7.1.21), encoded by NP_415754.1.
- DUMP + 5,10-Methylenetetrahydrofolate -> 7,8-Dihydrofolate + DTMP in the cytosol. Thymidylate synthase (EC 2.1.1.45), encoded by NP_417304.1.
- ATP + DTMP <-> ADP + DTDP in the cytosol. DTMP kinase (EC 2.7.4.12, 2.7.4.13, 2.7.4.9), encoded by NP_415616.1.
- ATP + DTDP <-> ADP + DTTP in the cytosol. Nucleoside-diphosphate kinase (ATP:dTDP) (EC 2.7.4.6), encoded by NP_415007.1 or NP_417013.1.
- DTMP + H2O -> Phosphate + Thymidine in the cytosol. 5'-nucleotidase (dTMP) (EC 3.1.3.35, 3.1.3.5, 3.1.3.89), encoded by NP_416794.1 or NP_416862.2 or NP_417224.1 or NP_418791.1.
- ATP + Thymidine -> ADP + DTMP + H+ in the cytosol. Thymidine kinase (ATP:thymidine) (EC 2.7.1.145, 2.7.1.21), encoded by NP_415754.1.
- Phosphate + Thymidine <-> 2-Deoxy-D-ribose 1-phosphate + Thymine in the cytosol. Thymidine phosphorylase (EC 2.4.2.2, 2.4.2.4), encoded by NP_418799.1.
- Deoxyuridine + Phosphate <-> 2-Deoxy-D-ribose 1-phosphate + Uracil in the cytosol. Deoxyuridine phosphorylase (EC 2.4.2.1, 2.4.2.2, 2.4.2.3, 2.4.2.4), encoded by NP_418799.1 or NP_418801.1.
- 5,6-dihydrouracil + NADP+ <-> H+ + NADPH + Uracil in the cytosol. Dihydrouracil dehydrogenase (NADP) (EC 1.3.1.2), encoded by NP_418473.3.
- 5,6-dihydrouracil + NAD+ <-> H+ + NADH + Uracil in the cytosol. Dihydrouracil dehydrogenase (NAD) (EC 1.3.1.1), encoded by NP_416651.1 or NP_416652.4 or (NP_416651.1 and NP_416652.4).
- Phosphate + Uridine <-> Alpha-D-Ribose 1-phosphate + Uracil in the cytosol. Pyrimidine-nucleoside phosphorylase (uracil) (EC 2.4.2.2, 2.4.2.3), encoded by NP_418275.1.
- 5-Phospho-alpha-D-ribose 1-diphosphate + Uracil -> Diphosphate + UMP in the cytosol. Uracil phosphoribosyltransferase (EC 2.4.2.9), encoded by NP_416993.2.
- H2O + UMP -> Phosphate + Uridine in the cytosol. 5'-nucleotidase (UMP) (EC 3.1.3.5), encoded by NP_415201.1 or NP_417224.1 or NP_418791.1.
- H2O + Uridine -> D-Ribose + Uracil in the cytosol. Uridine hydrolase (EC 3.2.2.3), encoded by NP_414571.1 or NP_415184.1 or NP_416667.1.
- ATP + Uridine -> ADP + H+ + UMP in the cytosol. Uridine kinase  ATPUridine (EC 2.7.1.213, 2.7.1.48), encoded by NP_416570.2.
- ATP + UMP <-> ADP + UDP in the cytosol. UMP kinase (EC 2.7.4.14, 2.7.4.22, 2.7.4.4), encoded by NP_414713.1 or NP_415430.1.
- GTP + Uridine -> GDP + H+ + UMP in the cytosol. Uridine kinase (GTP:Uridine) (EC 2.7.1.48), encoded by NP_416570.2.
- ATP + DUMP <-> ADP + DUDP in the cytosol. Uridylate kinase (dUMP) (EC 2.7.4.13, 2.7.4.4, 2.7.4.9), encoded by NP_414713.1.
- ATP + DUDP <-> ADP + DUTP in the cytosol. Nucleoside-diphosphate kinase (ATP:dUDP) (EC 2.7.4.6), encoded by NP_415007.1 or NP_417013.1.
- DCTP + H2O -> DCMP + H+ + Diphosphate in the cytosol. Nucleoside triphosphate pyrophosphorylase (dctp) (EC 3.6.1.12, 3.6.1.65, 3.6.1.9), encoded by NP_416273.1 or NP_416754.1 or NP_417261.1.
- DCMP + H2O -> Deoxycytidine + Phosphate in the cytosol. 5'-nucleotidase (dCMP) (EC 3.1.3.5, 3.1.3.89), encoded by NP_416794.1 or NP_416862.2 or NP_417224.1.
- Deoxycytidine + H2O + H+ -> Deoxyuridine + Ammonium in the cytosol. Deoxycytidine deaminase (EC 3.5.4.5), encoded by NP_416648.1.
- H+ + NADPH + Oxidized thioredoxin -> NADP+ + Reduced thioredoxin in the cytosol. Thioredoxin reductase (NADPH) (EC 1.6.4.5, 1.8.1.9), encoded by NP_415025.4 or NP_417077.1 or (NP_415408.1 and NP_417077.1) or (NP_415408.1 and NP_418228.2).
- Reduced thioredoxin + UDP -> DUDP + H2O + Oxidized thioredoxin in the cytosol. Ribonucleoside-diphosphate reductase (UDP) (EC 1.17.4.1), encoded by NP_415025.4 or NP_417160.1 or NP_417161.1 or (NP_416737.1 and NP_416738.1) or (NP_416737.1 and NP_416738.1 and NP_417077.1) or (NP_416737.1 and NP_416738.1 and NP_418228.2).
- CTP + Reduced thioredoxin -> DCTP + H2O + Oxidized thioredoxin in the cytosol. Ribonucleoside triphosphate reductase  CTP (EC 1.17.4.2), encoded by NP_417160.1.
- Reduced thioredoxin + UTP -> DUTP + H2O + Oxidized thioredoxin in the cytosol. Ribonucleoside triphosphate reductase  UTP (EC 1.17.4.2), encoded by NP_417160.1.
- CTP + H2O -> CMP + H+ + Diphosphate in the cytosol. Nucleoside triphosphate pyrophosphorylase (ctp) (EC 3.6.1.65, 3.6.1.8, 3.6.1.9), encoded by NP_416273.1 or NP_417261.1.
- 5,6-dihydrouracil + H2O -> N-Carbamoyl-beta-alanine + H+ in the cytosol. Dihydropyrimidinase (5,6-dihydrouracil) (EC 3.5.2.2), encoded by NP_418748.1.
- N-Carbamoyl-beta-alanine + H2O + 2 H+ -> Beta-Alanine + CO2 + Ammonium in the cytosol. Beta-ureidopropionase (EC 3.5.1.6), no gene assigned.
- 5-Methylcytosine + H2O + H+ -> Ammonium + Thymine in the cytosol. 5-Methylcytosine aminohydrolase (EC 3.5.4.1), encoded by NP_417054.2.
- H2O + UDP -> H+ + Phosphate + UMP in the cytosol. Nucleoside diphosphatase  UDP (EC 3.1.3.2, 3.6.1.5, 3.6.1.6, 3.6.1.9), encoded by NP_418071.4.
- ATP + UDP <-> ADP + UTP in the cytosol. Nucleoside-diphosphate kinase (ATP:UDP) (EC 2.7.4.6), encoded by NP_415007.1 or NP_417013.1.
- ATP + L-Glutamine + H2O + UTP -> ADP + CTP + L-Glutamate + 2 H+ + Phosphate in the cytosol. CTP synthase (glutamine) (EC 6.3.4.2), encoded by NP_417260.1.
- H2O + UTP -> H+ + Diphosphate + UMP in the cytosol. Nucleoside triphosphate pyrophosphorylase (utp) (EC 3.6.1.8, 3.6.1.9), encoded by NP_417261.1 or NP_417714.1.
- DUMP + H2O -> Deoxyuridine + Phosphate in the periplasm. 5'-nucleotidase (dUMP) (EC 3.1.3.5, 3.1.3.89), encoded by NP_415013.1 or NP_418479.1.
- DCMP + H2O -> Deoxycytidine + Phosphate in the periplasm. 5'-nucleotidase (dCMP) (EC 3.1.3.5, 3.1.3.89), encoded by NP_415013.1 or NP_418479.1.
- CMP + H2O -> Cytidine + Phosphate in the cytosol. 5'-nucleotidase (CMP) (EC 3.1.3.5, 3.1.3.91), encoded by NP_415201.1 or NP_417224.1.
- Cytidine + H2O + H+ -> Ammonium + Uridine in the cytosol. Cytidine deaminase (EC 3.5.4.5), encoded by NP_416648.1.
- Cytidine + H2O -> Cytosine + D-Ribose in the cytosol. Cytidine hydrolase (EC 3.2.2.3, 3.2.2.8), encoded by NP_414571.1 or NP_415184.1 or NP_416667.1.
- Cytosine + H2O + H+ -> Ammonium + Uracil in the cytosol. Cytosine deaminase (EC 3.5.4.1), encoded by NP_414858.1 or NP_414871.1 or NP_417054.2.
- ATP + Cytidine -> ADP + CMP + H+ in the cytosol. ATP:cytidine 5'-phosphotransferase (EC 2.7.1.213, 2.7.1.48), encoded by NP_416570.2.
- Cytidine + GTP -> CMP + GDP + H+ in the cytosol. Cytidine kinase (GTP) (EC 2.7.1.213, 2.7.1.48), encoded by NP_416570.2.
- CMP + H2O -> Cytidine + Phosphate in the periplasm. 5'-nucleotidase (CMP) (EC 3.1.3.5, 3.1.3.91), encoded by NP_414917.2 or NP_415013.1 or NP_418479.1.
- DTMP + H2O -> Phosphate + Thymidine in the periplasm. 5'-nucleotidase (dTMP) (EC 3.1.3.35, 3.1.3.5, 3.1.3.89), encoded by NP_415013.1 or NP_418479.1.
- H+ + Orotidine 5'-phosphate -> CO2 + UMP in the cytosol. Orotidine-5'-phosphate decarboxylase (EC 4.1.1.23), encoded by NP_415797.1.
- Orotidine 5'-phosphate + Diphosphate <-> Orotate + 5-Phospho-alpha-D-ribose 1-diphosphate in the cytosol. Orotate phosphoribosyltransferase (EC 2.4.2.10), encoded by NP_418099.1.
- NADH + Orotate + H+ -> (S)-Dihydroorotate + NAD+ in the cytosol. Dihydoorotic acid dehydrogenase (EC 1.3.1.14), encoded by NP_418473.3.
- H2O + UDPglucose -> D-Glucose 1-phosphate + 2 H+ + UMP in the periplasm. UDPglucose pyrophosphohydrolase (EC 3.6.1.45, 3.6.1.8, 3.6.1.9), encoded by NP_415013.1.
- H2O + UMP -> Phosphate + Uridine in the periplasm. 5'-nucleotidase (UMP) (EC 3.1.3.5), encoded by NP_414917.2 or NP_415013.1 or NP_418479.1.
- H2O + Ureidoacrylate peracid -> Carbamate + H+ + Peroxyaminoacrylate in the cytosol. Peroxyureidoacrylate hydrolase (EC 3.5.1.110), encoded by NP_415531.2.

Genes: NP_418634.1, NP_415529.1, NP_414917.2, NP_417224.1, NP_418666.1, NP_418665.1, NP_414573.1, NP_414574.1, NP_418071.4, NP_414858.1, NP_414871.1, NP_417054.2, NP_417260.1, NP_416648.1, NP_414571.1, NP_415184.1, NP_416667.1, NP_416570.2, NP_415430.1, NP_416569.1, NP_418473.3, NP_415580.1, NP_418748.1, NP_415616.1, NP_416651.1, NP_416652.4, NP_415754.1, NP_418799.1, NP_418801.1, NP_416754.1, NP_418097.2, NP_415007.1, NP_417013.1, NP_416794.1, NP_416862.2, NP_418791.1, NP_415013.1, NP_418479.1, NP_415201.1, NP_418585.4, YP_009518822.1, NP_416273.1, NP_417261.1, NP_417714.1, NP_415797.1, NP_418099.1, NP_418275.1, NP_415025.4, NP_417160.1, NP_417161.1, NP_416737.1, NP_416738.1, NP_417077.1, NP_418228.2, NP_417304.1, NP_415408.1, NP_414713.1, NP_416993.2, NP_415531.2